Organism: Yersinia pestis bv. Antiqua (strain Antiqua)

Sub-pathway: 2-dehydro-3-deoxy-D-gluconate from pectin
Step 4 of 5: 4-deoxy-L-threo-5-hexosulose-uronate ketol-isomerase, gene kduI (YPA_1793), UniProt Q1C713, EC 5.3.1.17
  5-dehydro-4-deoxy-D-glucuronate = 3-deoxy-D-glycero-2,5-hexodiulosonate [RHEA:23896]
  Cofactors: Zn(2+)
  Function: Catalyzes the isomerization of 5-dehydro-4-deoxy-D-glucuronate to 3-deoxy-D-glycero-2,5-hexodiulosonate.
  Evidence for the pathway: by sequence model

Pathway: pectin degradation (glycan metabolism) in Yersinia pestis bv. Antiqua (strain Antiqua).
